Tumor resistance to immune checkpoint blockade and combination strategies to overcome resistance
Mechanisms of tumor resistance to immune checkpoint blockade and combination strategies to overcome resistance. Xiaoting Zhou, et al. Front Immunol. 2022;13:915094. PMC9520263, F3

Strategies reversing PD-1/PDL1 blockade by releasing tumor antigens (A) and enhancing antigen presentation (B). A.Chemotherapy, radiotherapy and oncolytic viruses could promote the immunogenic cell death (ICD), enhancing the liberation of immunogenic neoantigens, thus increasing the antigenicity in tumors resistant to ICB due to the failure of antigen recognition. In addition, some minimally invasive thermal ablation treatments lead to antigens release as well. (B) DNMTi, HDACi, HMTi epigenetically modulate the upregulation of MHC pathway. Stabilization of NF-κB, restoration of IFN signaling and induction of stimulator of interferon genes (STING) also reverse MHC-I downregulation. Besides, stimulation factors including cytokines such as FLT3L (FMS-like tyrosine kinase 3 ligand) and GM-CSF (granulocyte–macrophage colony-stimulating factor), Toll-like receptor (TLR2/TLR4, TLR3, TLR7/TLR8, TLR9) agonists, IDO inhibitors and STAT3 inhibitors could augment the infiltration, activation, and effector function of conventional DCs (cDCs), thus increasing antigen delivery. DC vaccines are also important tools boosting antigen presentation. The picture was created with BioRender.com. ICD, immunogenic cell death; STING, stimulator of interferon genes; FLT3L, FMS-like tyrosine kinase 3 ligand; GM-CSF, granulocyte–macrophage colony-stimulating factor; TLR, Toll-like receptor; IDO, indoleamine- (2,3)-dioxygenase; DC, dendritic cell.

Possible Homo sapiens genes, matched automatically to the figure's text: TLR2, TLR3, TLR4, TLR8, TLR7, STAT3
